23S rRNA pseudouridine746 synthase
EC 5.4.99.29
Class: Isomerases > Intramolecular transferases > Transferring other groups
Systematic name: 23S rRNA-uridine746 uracil mutase
Also called: RluA (ambiguous); 23S RNA PSI746 synthase; 23S rRNA pseudouridine synthase; pseudouridine synthase RluA (ambiguous)

Reaction:
23S rRNA uridine746 = 23S rRNA pseudouridine746

Substrates:
23S rRNA uridine746

Products:
23S rRNA pseudouridine746

Comment:
RluA is the sole protein responsible for the in vivo formation of 23S RNA pseudouridine746 [2]. The dual-specificity enzyme also catalyses the formation of uridine32 in tRNA [3]. cf. EC 5.4.99.28 (tRNA pseudouridine32 synthase).

Orthologs:
tRNA pseudouridine32 synthase / 23S rRNA pseudouridine746 synthase (rluA, K06177): E. coli rluA

History:
EC 5.4.99.29 created 2011

References:
Hoang C et al. Crystal structure of pseudouridine synthase RluA: indirect sequence readout through protein-induced RNA structure. Mol Cell 24:535-45 (2006) PMID:17188032
Raychaudhuri S et al. Functional effect of deletion and mutation of the Escherichia coli ribosomal RNA and tRNA pseudouridine synthase RluA. J Biol Chem 274:18880-6 (1999) PMID:10383384
Wrzesinski J et al. A dual-specificity pseudouridine synthase: an Escherichia coli synthase purified  and cloned on the basis of its specificity for psi 746 in 23S RNA is also specific for psi 32 in tRNA(phe). RNA 1:437-48 (1995) PMID:7493321
